Reaction: D-glucose + beta-cellobiose = D-cellotriose + H2O
Mass and charge balanced.

The same reaction in each source database:
- SABIO-RK: H2O + Cellotriose = D-Glucose + Cellobiose

Names: beta-glucosidase; beta-mannosidase; glucan 1,4-beta-glucosidase
EC numbers: 3.2.1.21 (beta-glucosidase); 3.2.1.25 (beta-mannosidase); 3.2.1.74 (glucan 1,4-beta-glucosidase)
Source identifiers: SABIO-RK 1626
MetaNetX MNXR147308
